# PPP1R13L (protein phosphatase 1 regulatory subunit 13 like)

Organism: Homo sapiens
Source: CollecTRI
Content: signed transcription factor to target gene interactions collected from curated and text-mined resources

Repressed targets (1):
- BAX (BCL2 associated X, apoptosis regulator): GEREDB; PMID 17391696
